Relations of Homo sapiens SNORD32B in Comparative Toxicogenomics Database, through Pathway Commons

SNORD32B is affected by Lactic Acid [PMID 30851411]; Resveratrol [PMID 23557933]; benzo[a]pyrene [PMID 27901495]; versicolorin A [PMID 32106047].